Organism: Homo sapiens

Ligands in cell-cell communication lists:
ADM (Pro-adrenomedullin): listed by Cellinker (via LIANA), LIANA consensus
ADM2 (Protein ADM2): listed by Cellinker (via LIANA), LIANA consensus
CALCA (Calcitonin gene-related peptide 1): listed by Cellinker (via LIANA), LIANA consensus

Receptor: DCLK3
Protein name: Serine/threonine-protein kinase DCLK3